Reaction: tetrahydrogeranylgeranyl-bacteriochlorophyll a (MNXM13006) + H(+) (MNXM1) + NADPH (MNXM738702) = NADP(+) (MNXM5) + bacteriochlorophyll a (MNXM730196)
Mass and charge balanced.
Compounds:
- tetrahydrogeranylgeranyl-bacteriochlorophyll a (MNXM13006; seedM:cpd25558), C55H72MgN4O6, charge 0, SMILES CC[C@H]1C2=CC3=C(C)C4=C5C(=C6[C@@H](CCC(=O)OC/C=C(\C)CCC[C@H](C)CCC[C@H](C)CCC=C(C)C)[C@H](C)C7=CC8=C(C)C(C(C)=O)=C9C=C([C@@H]1C)N2[Mg](N89)(N35)N76)[C@@H](C(=O)OC)C4=O
- H(+) (MNXM1; mnx:PROTON), H, charge 1, SMILES [H+]
- NADPH (MNXM738702; chebi:57783), C21H26N7O17P3, charge -4, SMILES NC(=O)C1=CN([C@@H]2O[C@H](COP(=O)([O-])OP(=O)([O-])OC[C@H]3O[C@@H](N4C=NC5=C4N=CN=C5N)[C@H](OP(=O)([O-])[O-])[C@@H]3O)[C@@H](O)[C@H]2O)C=CC1
- NADP(+) (MNXM5; chebi:58349), C21H25N7O17P3, charge -3, SMILES NC(=O)C1=CC=C[N+]([C@@H]2O[C@H](COP(=O)([O-])OP(=O)([O-])OC[C@H]3O[C@@H](N4C=NC5=C4N=CN=C5N)[C@H](OP(=O)([O-])[O-])[C@@H]3O)[C@@H](O)[C@H]2O)=C1
- bacteriochlorophyll a (MNXM730196; chebi:30033), C55H74MgN4O6, charge 0, SMILES CC[C@H]1C2=[N+]3C(=CC4=C(C(C)=O)C(C)=C5C=C6[C@@H](C)[C@H](CCC(=O)OC/C=C(\C)CCC[C@H](C)CCC[C@H](C)CCCC(C)C)C7=[N+]6[Mg-2]3(N54)N3C(=C2)C(C)=C2C(=O)[C@H](C(=O)OC)C7=C23)[C@@H]1C

The same reaction in each source database:
- ModelSEED: NADPH + 2 H+ + tetrahydrogeranylgeranyl-bacteriochlorophyll a = NADP + Bacterio-chlorophyll a

Names: RXN-8791.c

Source identifiers: ModelSEED rxn25154
MetaNetX MNXR177318
